A biosynthetic gene cluster
Organism: Streptomyces viridochromogenes Tue57 (NCBI taxon 1160705)
Biosynthetic class: saccharide, oligosaccharide (glycosyltransferase aviGT1; glycosyltransferase aviGT2; glycosyltransferase aviGT3; glycosyltransferase aviGT4 (evidence: Knock-out construct))
Locus: AF333038.2, positions 1590-39999. Evidence linking the locus to the compound: Knock-out studies
Annotation: completeness partial, quality questionable.

Genes, in cluster order
- aviX1 (AAK83161.1): putative GTP binding protein
- aviX2 (AAK83162.1): AviX2
- aviX3 (AAK83163.1): AviX3
- aviX4 (AAK83164.1): AviX4
- aviX5 (AAK83165.1): AviX5
- aviRb (AAG32066.1): rRNA methyltransferase
- aviX6 (AAK83166.1): AviX6
- aviX7 (AAK83167.1): AviX7
- aviX8 (AAK83168.1): AviX8
- aviRa (AAG32067.2): rRNA methyltransferase AviRa
- aviQ1 (AAK83169.1): putative UDP-glucose 4-epimerase. predicted role: biosynthetic, additional; domain order NAD_binding_4
- aviGT2 (AAK83170.1): putative glycosyltransferase. predicted role: biosynthetic; domains Glycos_transf_2
- aviX9 (AAK83171.1): AviX9
- aviC1 (AAK83172.1): putative two-component regulator. predicted role: regulatory
- aviC2 (AAK83173.1): putative response regulator
- aviX10 (AAK83174.1): AviX10
- aviX11 (AAK83175.1): AviX11
- aviG1 (AAK83176.1): methyltransferase
- aviJ (AAK83177.1): putative transporter. predicted role: transport
- aviN (AAK83178.1): AviN. predicted role: biosynthetic; domains ksIII
- aviM (AAK83194.1): polyketide synthase. predicted role: biosynthetic; domain order PKS_KS(Modular-KS) - PKS_AT - PKS_DH - ACP
- aviD (AAK83195.1): putative dTDP glucose synthetase. predicted role: biosynthetic, additional; domains NTP_transf_3
- aviE1 (AAK83196.1): putative dTDP-glucose 4,6-dehydratase. predicted role: biosynthetic, additional; domain order NAD_binding_4
- aviQ2 (AAK83179.1): putative NDP-glucose 4-epimerase. predicted role: biosynthetic, additional; domain order TD
- aviG5 (AAK83180.1): putative methyltransferase
- aviO1 (AAK83181.1): putative oxygenase. predicted role: biosynthetic, additional; domains PhyH
- aviGT1 (AAK83182.1): putative glycosyltransferase. predicted role: biosynthetic; domains MGT
- aviE2 (AAK83183.1): UDP-GlcA decarboxylase. predicted role: biosynthetic, additional; domains RmlD_sub_bind
- aviG2 (AAK83184.1): putative methyltransferase. predicted role: biosynthetic, additional
- aviZ1 (AAK83185.1): putative oxidoreductase. predicted role: biosynthetic, additional
- aviG6 (AAK83186.1): putative methyltransferase
- aviO3 (AAK83187.1): putative oxygenase. predicted role: biosynthetic, additional; domains PhyH
- aviG3 (AAK83188.1): AviG3. predicted role: biosynthetic, additional
- aviX12 (AAK83189.1): C-epimerase
- aviABC1 (AAG32068.1): putative ATP binding protein. predicted role: transport
- aviABC2 (AAG32069.1): putative transmembrane protein. predicted role: transport
- aviB1 (AAK83190.1): putative pyruvate dehydrogenase. predicted role: biosynthetic, additional; domains TPP_enzyme_C, DXP_synthase_N
- aviB2 (AAK83191.1): putative pyruvate dehydrogenase. predicted role: biosynthetic, additional
- aviGT3 (AAK83192.1): putative glycosyltransferase. predicted role: biosynthetic; domains Glycos_transf_2
- aviGT4 (AAK83193.1): putative glycosyltransferase. predicted role: biosynthetic; domains Glycos_transf_1

References: PMID 11410376, PMID 11181344, PMID 11832501, PMID 15489167, PMID 15640214, PMID 16242656, PMID 16537546, PMID 17113996, PMID 19609289, PMID 15581897, PMID 12828631, PMID 10770739, PMID 4435163

This cluster makes avilamycin A, avilamycin C (MIBiG BGC0000026).

Compounds
- avilamycin A: C61H88Cl2O32, 1402.4636 Da; moieties Orsellinic acid; SMILES C[C@@H]1[C@H]([C@@H](C[C@@H](O1)O[C@@H]2[C@H](OC3(C[C@@H]2O)O[C@@H]4[C@H](O[C@H](C[C@]4(O3)C)O[C@@H]5[C@H]([C@@H](O[C@@H]([C@@H]5OC)C)O[C@@H]6[C@H](O[C@H]([C@H]([C@H]6O)OC)O[C@H]7[C@@H]([C@H]8[C@H](CO7)O[C@@]9(O8)C1C([C@@]([C@H](O9)C)(C(=O)C)O)OCO1)OC(=O)C(C)C)COC)O)C)C)O)OC(=O)C1=C(C(=C(C(=C1OC)Cl)O)Cl)C; bioactivity: antibacterial; database ids chemspider:16735687, pubchem:122779
- avilamycin C: C61H90Cl2O32, 1404.4792 Da; moieties Orsellinic acid; SMILES C[C@@H]1[C@H]([C@@H](C[C@@H](O1)O[C@@H]2[C@H](OC3(C[C@H]2O)O[C@@H]4[C@H](O[C@H](C[C@]4(O3)C)O[C@@H]5[C@H]([C@@H](O[C@@H]([C@@H]5OC)C)O[C@@H]6[C@H](O[C@H]([C@H]([C@H]6O)OC)O[C@H]7[C@@H]([C@H]8[C@H](CO7)O[C@@]9(O8)[C@H]1[C@H]([C@@]([C@H](O9)C)(C(C)O)O)OCO1)OC(=O)C(C)C)COC)O)C)C)O)OC(=O)C1=C(C(=C(C(=C1OC)Cl)O)Cl)C; bioactivity: antibacterial; database ids pubchem:20055307, chemspider:16736581